EC 4.6.1.1: adenylate cyclase (BRENDA) (part 23 of 25)
Reaction: ATP = 3',5'-cyclic AMP + diphosphate

Application (continued):
- medicine (AC6 improves function in Galphaq-hypertrophic pigs); Sus scrofa [Beazely 2006]
- medicine (AC6, but not AC5, mRNA is decreased in rats with cardiac hypertrophy after myocardial infarction, overexpression of AC6 in cardiac fibroblasts impairs collagen synthesis in response to serum or other activators); Rattus norvegicus [Beazely 2006]
- medicine (cumulus cells possess multiple active isoforms of adenylyl cyclase, each isoform may have a specific role at a specific time during oocyte growth and maturation); Bos taurus [Lastro 2006]
- medicine (inhibition of adenylyl cyclase type 5 is a strategy to treat heart failure); Mus musculus [Vatner 2009]
- medicine (involved in mediating opioid actions, AC5 is essential for micro, and to a lesser extent, delta, opioid receptor signaling in striatum); Mus musculus [Kim 2006]
- medicine (isoform ACbeta represents a potential target for development of safe and effective antimalarial therapeutics); Plasmodium falciparum [Salazar 2012]
- medicine (isoform Adcy1 catalytic activity can be delicately adjusted by mediating calmodulin activation of Adcy1 by reversible Met oxidation in calmodulin); Bos taurus [Luebker 2015]
- medicine (overexpression of AC6 or drug-stimulated cAMP accumulation in WI-38 lung fibroblast attenuates fibrosis); Homo sapiens [Beazely 2006]
- medicine (overexpression of AC6 prevents development of cardiac hypertrophy, restores normal cardiac function, improves mortality rate, and contractile function. Overexpression of AC5 also restores cAMP signaling and contractile deficits, but cardiac hypertrophy still develops. Decreased AC5 expression does not diminish cardiac funcition, may be beneficial in mice experiencing artificial pressure overload); Mus musculus [Beazely 2006]
- medicine (sAC and the vacuolar proton pumping ATPase have a close association, may be part of a protein complex that is involved in regulating renal distal proton secretion); Mus musculus, Rattus norvegicus [Paunescu 2008]
- medicine (sAC plays a critical role in cAMP signaling in spermatozoa, defective cAMP production prevents engagement of multiple components of capacitation resulting in male infertility. sAC and cAMP coordinate cellular energy balance in wild-type sperm. sAC appears to be a promising target for the development of male contraceptives); Mus musculus [Xie 2006]
- medicine induction of cardiac myocyte apoptosis by high beta-adrenergic receptor stimulation is effectively prevented by type 5 adenylyl cyclase inhibitors. Inhibition of adrenergic signaling at the level of the type 5 adenylyl cyclase isoform by P-site inhibitors may serve as an effective method to prevent cardiac myocyte apoptosis induced by excessive adrenergic stimulation without deleterious effect on cardiac myocyte contraction; Mus musculus [Iwatsubo 2004]
- molecular biology (the enzyme is a favorable optogenetic tools for non-invasive, cell-selective, and spatio-temporally precise modulation of cAMP/cGMP with light. The rhodopsin domain from Catenaria is more photostable than that from Blastocladiella, and the signaling state persists longer, both of which are highly desirable traits for optogenetic applications); Catenaria anguillulae [Scheib 2018]
- pharmacology (activation of cardiac adenylyl cyclase isozyme ACVI expression increases the function of the failing ischemic heart in mice, overview. Increased left ventricular ACVI content also markedly reduces mortality and increases left ventricular function after acute myocardial infarction in mice); Mus musculus [Lai 2008]
- pharmacology (pharmacological approaches do not allow cell specific manipulation of cyclic nucleotides in tissue and lack precision in space and time, limitations that can be overcome using the light-activated enzyme); Catenaria anguillulae [Scheib 2018]

Names used:
- 26 isoforms; Sinorhizobium meliloti [Linder 2006]
- CyaA belongs to the repeats in toxin, RTX, family; Bordetella pertussis [Cheung 2009]
- the enzyme belongs to the class III adenylyl cyclase superfamily; Arthrospira platensis [Schlicker 2008]
- AC; Gallus gallus, Rattus norvegicus, Homo sapiens, Tetrahymena pyriformis, Plasmodium falciparum, Anabaena sp., Bordetella pertussis, Rhizobium etli [Defer 2000, Hanoune 2001, Weber 2003, Kanacher 2002, Gallay 2004, Tellez-Sosa 2002, Rhee 2000, Tupal 2010]
- AC 1; Homo sapiens [Kolachala 2006]
- AC 2; Homo sapiens [Kolachala 2006]
- AC 3; Homo sapiens [Kolachala 2006]
- AC 4; Homo sapiens [Kolachala 2006]
- AC 5; Homo sapiens [Kolachala 2006]
- AC 7; Homo sapiens [Kolachala 2006]
- AC 8; Homo sapiens [Kolachala 2006]
- AC 9; Homo sapiens [Kolachala 2006]
- AC Rv1625c; Mycobacterium tuberculosis [Guo 2009]
- AC toxin; Bacillus anthracis, Bordetella pertussis [Spangler 2008, Geduhn 2011]
- AC-IV; Yersinia pestis [Gallagher 2011]
- AC-V; Mus musculus [Ortiz-Capisano 2007b]
- AC-VI; Mus musculus [Ortiz-Capisano 2007b]
- AC1; Homo sapiens, Cricetulus griseus, Rattus norvegicus, Mus musculus, Cavia porcellus, Bos taurus, Macaca sp., Bordetella pertussis, Pocillopora damicornis, Acropora digitifera [Bernatchez 2003, Kolachala 2006, Gros 2006, Beazely 2006, Nlend 2007, Mattick 2007, Watts 2007, Lastro 2006, Antoni 2006, Conti 2007, Willoughby 2007, Zachariou 2008, Jackson 2009, Shan 2008, Wang 2008, Zhang 2008, Moulder 2008, Iwasato 2008, Davis-Taber 2008, Oener 2010, Selwa 2014, Barott 2013]
- AC1 (isoform); Mus musculus, Homo sapiens [Mann 2009, Goettle 2009, Pinto 2011]
- AC2; Homo sapiens, Rattus norvegicus, Cricetulus griseus, Mus musculus, Bos taurus [Bernatchez 2003, Yoshimura 2006, Kolachala 2006, Gros 2006, Beazely 2006, Nawoschik 2007, Lastro 2006, Antoni 2006, Willoughby 2007, Baragli 2008]
- AC2 (isoform); Mus musculus, Homo sapiens, Apis mellifera [Goettle 2009, Pinto 2011, Balfanz 2012]
- AC3; Homo sapiens, Rattus norvegicus, Cricetulus griseus, Mus musculus, Bos taurus [Bernatchez 2003, Yoshimura 2006, Kolachala 2006, Strait 2007, Nlend 2007, Lastro 2006, Willoughby 2007, Tovey 2008]
- AC3 (isoform); Mus musculus, Apis mellifera [Strait 2010, Goettle 2009, Blount 2010, Fuss 2010]
- AC4; Homo sapiens, Cricetulus griseus, Rattus norvegicus, Bos taurus [Bernatchez 2003, Kolachala 2006, Beazely 2006, Lastro 2006]
- AC4 (isoform); Mus musculus [Strait 2010, Blount 2010]
- AC5; Homo sapiens, Rattus norvegicus, Cricetulus griseus, Mus musculus, Cavia porcellus, Bos taurus [Bernatchez 2003, Wang 2007, Kolachala 2006, Strait 2007, Gros 2006, Beazely 2006, Rottlaender 2007, Nawoschik 2007, Mattick 2007, Lastro 2006, Willoughby 2007, Kim 2006, Cooper 2006, Baragli 2008, Vatner 2009, Okumura 2008, Kim 2008, von Hayn 2010]
- AC5 (isoform); Mus musculus, Homo sapiens, Oryctolagus cuniculus [Strait 2010, Mou 2009, Mann 2009, Goettle 2009, Werthmann 2009, Erdorf 2011, Pinto 2011]
- AC6; Homo sapiens, Rattus norvegicus, Cricetulus griseus, Mus musculus, Sus scrofa, Bos taurus [Bernatchez 2003, Wang 2007, Kolachala 2006, Strait 2007, Gros 2006, Beazely 2006, Lastro 2006, Willoughby 2007, Cooper 2006, Thangavel 2009, Tovey 2008, von Hayn 2010]
- AC6 (isoform); Mus musculus, Homo sapiens, Rattus norvegicus [Strait 2010, Mou 2009, Werthmann 2009, Hasanuzzaman 2010, Blount 2010, Sugano 2011, Gao 2011]
- AC7; Homo sapiens, Cricetulus griseus, Bos taurus [Bernatchez 2003, Yoshimura 2006, Kolachala 2006, Beazely 2006, Lastro 2006, Willoughby 2007, Jiang 2008]
- AC7 (isoform); Mus musculus, Homo sapiens [Strait 2010, Goettle 2009, Hasanuzzaman 2010]
- AC8; Homo sapiens, Cricetulus griseus, Cavia porcellus, Mus musculus, Rattus norvegicus, Bos taurus [Bernatchez 2003, Kolachala 2006, Nlend 2007, Willoughby 2006, Mattick 2007, Watts 2007, Lastro 2006, Conti 2007, Willoughby 2007, Zachariou 2008, Wang 2008, Zhang 2008, Moulder 2008, Martin 2009, Macdougall 2009]
- AC8 (isoform); Apis mellifera [Balfanz 2012]
- AC9; Mus musculus, Homo sapiens, Cricetulus griseus, Bos taurus, Rattus norvegicus [Defer 2000, Cumbay 2004, Bernatchez 2003, Kolachala 2006, Lastro 2006, Antoni 2006]
- AC9 (isoform); Mus musculus, Homo sapiens [Strait 2010, Hasanuzzaman 2010]
- ACA; Dictyostelium discoideum [Alvarez-Curto 2007, Linder 2006, Willoughby 2007]
- ACB; Dictyostelium discoideum [Alvarez-Curto 2007, Linder 2006]
- ACbeta; Plasmodium falciparum [Salazar 2012]
- ACG; Dictyostelium discoideum [Alvarez-Curto 2007, Linder 2006]
- ACI; Bos taurus [Diel 2008]
- ACI (isoform); Homo sapiens [Suryanarayana 2009]
- ACII; Bos taurus [Diel 2008]
- ACII (isoform); Homo sapiens [Suryanarayana 2009]
- ACIII; Mus musculus [Bishop 2007]
- ACT; Bordetella pertussis, Bordetella sp. [Perez Vidakovics 2006, Kamanova 2008]
- ACV; Homo sapiens, Rattus norvegicus, Canis lupus familiaris [Gao 2007]
- ACV (isoform); Homo sapiens [Suryanarayana 2009]
- ACVI; Homo sapiens, Rattus norvegicus, Canis lupus familiaris, Mus musculus [Gao 2007, Lai 2008, Gao 2008a, Sakihama 2008]
- ADCY10; Homo sapiens [Ichikawa 2009]
- Adcy5; Mus musculus [Zhao 2015]
- adenylate cyclase; Bordetella pertussis, Saccharomyces cerevisiae, Homo sapiens [Gallay 2004, Dumortier 2000, Cumbay 2004]
- adenylate cyclase 1; Rattus norvegicus, Homo sapiens [Davis-Taber 2008, Oener 2010]
- adenylate cyclase 10; Homo sapiens [Ichikawa 2009]
- adenylate cyclase 5; Mus musculus [von Hayn 2010]
- adenylate cyclase 6; Cricetulus griseus, Homo sapiens, Mus musculus [Kolachala 2006, von Hayn 2010]
- adenylate cyclase [ATP pyrophosphate-lyase (cyclizing)]; Rattus norvegicus [Bennun 2010]
- adenylate cyclase toxin; Bordetella pertussis, Bordetella bronchiseptica, Bordetella sp. [Lawrence 2002, Perez Vidakovics 2006, Ohnishi 2008, Paccani 2008, Buboltz 2008, Kamanova 2008, Cheung 2009, Sotomayor Perez 2010]
- adenylate cyclase type 10; Homo sapiens [Kleinboelting 2016]
- adenylate cyclase type 5; Mus musculus [Zhao 2015]
- adenylate cyclases I; Bos taurus [Lastro 2006]
- adenylate cyclases IV; Bos taurus [Lastro 2006]
- adenylate cyclases VI; Bos taurus [Lastro 2006]
- adenylyl cyclase; Trypanosoma brucei, Gallus gallus, Mus musculus, Rattus norvegicus, Homo sapiens, Euglena gracilis, Paramecium tetraurelia, Tetrahymena pyriformis, Anabaena sp., Mycobacterium tuberculosis, Rhizobium etli, Arthrospira platensis, Trypanosoma cruzi, Plasmodium falciparum, Canis lupus familiaris, Mycobacterium avium, Synechocystis sp., Bacillus anthracis, Mammalia, Drosophila melanogaster, Sordaria macrospora, Escherichia coli, Periplaneta americana, Apis mellifera, Bordetella pertussis, Oryctolagus cuniculus, Calliphora vicina, Pseudomonas aeruginosa, Pocillopora damicornis, Acropora digitifera [Bieger 2000, Defer 2000, Hanoune 2001, Jasso-Chavez 2002, Weber 2003, Kanacher 2002, Shenoy 2003, Tellez-Sosa 2002, McVey 1999, Kasahara 2001, Jaiswal 2001, Reddy 2001, D'Angelo 2002, Muhia 2003, Baker 1999, Tada 2001, Hatley 2001, Rhee 2000, Bernatchez 2003, Asboth 2001, Tesmer 1999, Gille 2005, Jaleel 2004, Shenoy 2005, Masuda 2005]

References:
[Bieger 2000] Bieger, B.; Essen, L.O. Crystallization and preliminary X-ray analysis of the catalytic domain of the adenylate cyclase GRESAG4.1 from Trypanosoma brucei (2000), Acta Crystallogr. Sect. D, 56, 359-362.
[Defer 2000] Defer, N.; Best-Belpomme, M.; Hanoune, J. Tissue specificity and physiological relevance of various isoforms of adenylyl cyclase (2000), Am. J. Physiol., 279, F400-F416.
[Hanoune 2001] Hanoune, J.; Defer, N. Regulation and role of adenylyl cyclase isoforms (2001), Annu. Rev. Pharmacol. Toxicol., 41, 145-174.
[Jasso-Chavez 2002] Jasso-Chavez, R.; Vega-Segura, A.; El-Hafidi, M.; Moreno-Sanchez, R.; Torres-Marquez, M.E. Kinetic and thermodynamic characterization of adenylyl cyclase from Euglena gracilis (2002), Arch. Biochem. Biophys., 404, 48-54.
[Weber 2003] Weber, J.H.; Vishnyakov, A.; Hambach, K.; Schultz, A.; Schultz, J.E.; Linder, J.U. Adenylyl cyclases from Plasmodium, Paramecium and Tetrahymena are novel ion channel/enzyme fusion proteins (2003), Cell. Signal., 16, 115-125.
[Kanacher 2002] Kanacher, T.; Schultz, A.; Linder, J.U.; Schultz, J.E. A GAF-domain-regulated adenylyl cyclase from Anabaena is a self-activating cAMP switch (2002), EMBO J., 21, 3672-3680.
[Gallay 2004] Gallay, J.; Vincent, M.; Li de la Sierra, I.M.; Munier-Lehmann, H.; Renouard, M.; Sakamoto, H.; Barzu, O.; Gilles, A.M. Insight into the activation mechanism of Bordetella pertussis adenylate cyclase by calmodulin using fluorescence spectroscopy (2004), Eur. J. Biochem., 271, 821-833.
[Shenoy 2003] Shenoy, A.R.; Srinivasan, N.; Subramaniam, M.; Visweswariah, S.S. Mutational analysis of the Mycobacterium tuberculosis Rv1625c adenylyl cyclase: residues that confer nucleotide specificity contribute to dimerization (2003), FEBS Lett., 545, 253-259.
[Dumortier 2000] Dumortier, F.; Vanhalewyn, M.; Debast, G.; Colombo, S.; Ma, P.; Winderickx, J.; Van Dijck, P.; Thevelein, J.M. A specific mutation in Saccharomyces cerevisiae adenylate cyclase, Cyr1K1876M, eliminates glucose- and acidification-induced cAMP signalling and delays glucose-induced loss of stress resistance (2000), Int. J. Food Microbiol., 55, 103-107.
[Tellez-Sosa 2002] Tellez-Sosa, J.; Soberon, N.; Vega-Segura, A.; Torres-Marquez, M.E.; Cevallos, M.A. The Rhizobium etli cyaC product: characterization of a novel adenylate cyclase class (2002), J. Bacteriol., 184, 3560-3568.
[McVey 1999] McVey, M.; Hill, J.; Howlett, A.; Klein, C. Adenylyl cyclase, a coincidence detector for nitric oxide (1999), J. Biol. Chem., 274, 18887-18892.
[Kasahara 2001] Kasahara, M.; Unno, T.; Yashiro, K.; Ohmori, M. CyaG, a novel cyanobacterial adenylyl cyclase and a possible ancestor of mammalian guanylyl cyclases (2001), J. Biol. Chem., 276, 10564-10569.
[Jaiswal 2001] Jaiswal, B.S.; Conti, M. Identification and functional analysis of splice variants of the germ cell soluble adenylyl cyclase (2001), J. Biol. Chem., 276, 31698-31708.
[Reddy 2001] Reddy, S.K.; Kamireddi, M.; Dhanireddy, K.; Young, L.; Davis, A.; Reddy, P.T. Eukaryotic-like adenylyl cyclases in Mycobacterium tuberculosis H37Rv: cloning and characterization (2001), J. Biol. Chem., 276, 35141-35149.
[Lawrence 2002] Lawrence, A.J.; Coote, J.G.; Kazi, Y.F.; Lawrence, P.D.; MacDonald-Fyall, J.; Orr, B.M.; Parton, R.; Riehle, M.; Sinclair, J.; Young, J.; Price, N.C. A direct pyrophosphatase-coupled assay provides new insights into the activation of the secreted adenylate cyclase from Bordetella pertussis by calmodulin (2002), J. Biol. Chem., 277, 22289-22296.
[D'Angelo 2002] D'Angelo, M.A.; Montagna, A.E.; Sanguineti, S.; Torres, H.N.; Flawia, M.M. A Novel Calcium-stimulated Adenylyl Cyclase from Trypanosoma cruzi, Which Interacts with the Structural Flagellar Protein Paraflagellar Rod (2002), J. Biol. Chem., 277, 35025-35034.
[Muhia 2003] Muhia, D.K.; Swales, C.A.; Eckstein-Ludwig, U.; Saran, S.; Polley, S.D.; Kelly, J.M.; Schaap, P.; Krishna, S.; Baker, D.A. Multiple splice variants encode a novel adenylyl cyclase of possible plastid origin expressed in the sexual stage of the malaria parasite Plasmodium falciparum (2003), J. Biol. Chem., 278, 22014-22022.
[Baker 1999] Baker, L.P.; Nielsen, M.D.; Impey, S.; Hacker, B.M.; Poser, S.W.; Chan, M.Y.M.; Storm, D.R. Regulation and immunohistochemical localization of bg-stimulated adenylyl cyclases in mouse hippocampus (1999), J. Neurosci., 19, 180-192.
[Cumbay 2004] Cumbay, M.G.; Watts, V.J. Novel Regulatory Properties of Human Type 9 Adenylate Cyclase (AC9) (2004), J. Pharmacol. Exp. Ther., 310, 108-115.
[Tada 2001] Tada, T.; Sekimoto, H.; Ohmori, M. Biochemical characterization of an adenylate cyclase, CyaB1, in the cyanobacterium Anabaena sp. strain PCC 7120 (2001), J. Plant Res., 114, 387-394.
[Hatley 2001] Hatley, M.E.; Gilman, A.G.; Sunahara, R.K. Expression, purification, and assay of cytosolic (catalytic) domains of membrane-bound mammalian adenylyl cyclases (2001), Methods Enzymol., 345, 127-140.
[Rhee 2000] Rhee, M.H.; Nevo, I.; Avidor-Reiss, T.; Levy, R.; Vogel, Z. Differential superactivation of adenylyl cyclase isozymes after chronic activation of the CB1 cannabinoid receptor (2000), Mol. Pharmacol., 57, 746-752.
[Bernatchez 2003] Bernatchez, R.; Belkacemi, L.; Rassart, E.; Daoud, G.; Simoneau, L.; Lafond, J. Differential expression of membrane and soluble adenylyl cyclase isoforms in cytotrophoblast cells and syncytiotrophoblasts of human placenta (2003), Placenta, 24, 648-657.
[Asboth 2001] Asboth, G.; Price, S.A.; Bellinger, J.; Ledger, W.; Barlow, D.H.; Bernal, A.L. Characterization of adenylyl cyclases in cultured human granulosa cells (2001), Reproduction, 121, 217-228.
[Tesmer 1999] Tesmer, J.J.G.; Sunahara, R.K.; Johnson, R.A.; Gosselin, G.; Gilman, A.G.; Sprang, S.R. Two-metal-ion catalysis in adenylyl cyclase (1999), Science, 285, 756-760.
[Gille 2005] Gille, A.; Guo, J.; Mou, T.C.; Doughty, M.B.; Lushington, G.H.; Seifert, R. Differential interactions of G-proteins and adenylyl cyclase with nucleoside 5'-triphosphates, nucleoside 5'-[g-thio]triphosphates and nucleoside 5'-[b,g-imido]triphosphates (2005), Biochem. Pharmacol., 71, 89-97.
[Jaleel 2004] Jaleel, M.; Shenoy, A.R.; Visweswariah, S.S. Tyrphostins Are Inhibitors of Guanylyl and Adenylyl Cyclases (2004), Biochemistry, 43, 8247-8255.
[Shenoy 2005] Shenoy, A.R.; Srinivas, A.; Mahalingam, M.; Visweswariah, S.S. An adenylyl cyclase pseudogene in Mycobacterium tuberculosis has a functional ortholog in Mycobacterium avium (2005), Biochimie, 87, 557-563.
[Masuda 2005] Masuda, S.; Ono, T.a. Adenylyl cyclase activity of Cya1 from the cyanobacterium Synechocystis sp. strain PCC 6803 is inhibited by bicarbonate (2005), J. Bacteriol., 187, 5032-5035.
[Iwatsubo 2004] Iwatsubo, K.; Minamisawa, S.; Tsunematsu, T.; Nakagome, M.; Toya, Y.; Tomlinson, J.E.; Umemura, S.; Scarborough, R.M.; Levy, D.E.; Ishikawa, Y. Direct inhibition of type 5 adenylyl cyclase prevents myocardial apoptosis without functional deterioration (2004), J. Biol. Chem., 279, 40938-40945.
[Yoshimura 2006] Yoshimura, M.; Pearson, S.; Kadota, Y.; Gonzalez, C.E. Identification of ethanol responsive domains of adenylyl cyclase (2006), Alcohol. Clin. Exp. Res., 30, 1824-1832.
[Paunescu 2008] Paunescu, T.G.; Da Silva, N.; Russo, L.M.; McKee, M.; Lu, H.A.; Breton, S.; Brown, D. Association of soluble adenylyl cyclase with the V-ATPase in renal epithelial cells (2008), Am. J. Physiol. Renal Physiol., 294, F130-F138.
[Alvarez-Curto 2007] Alvarez-Curto, E.; Weening, K.E.; Schaap, P. Pharmacological profiling of the Dictyostelium adenylate cyclases ACA, ACB and ACG (2007), Biochem. J., 401, 309-316.
[Wang 2007] Wang, S.C.; Lai, H.L.; Chiu, Y.T.; Ou, R.; Huang, C.L.; Chern, Y. Regulation of type V adenylate cyclase by Ric8a, a guanine nucleotide exchange factor (2007), Biochem. J., 406, 383-388.
[Diel 2008] Diel, S.; Beyermann, M.; Navarro Llorens, J.M.; Wittig, B.; Kleuss, C. Two Interaction Sites on Mammalian Adenylyl Cyclase Type I and II: modulation by calmodulin and Gbetagamma (2008), Biochem. J., 411, 449-456.
[Kolachala 2006] Kolachala, V.L.; Obertone, T.S.; Wang, L.; Merlin, D.; Sitaraman, S.V. Adenosine 2b receptor (A2bR) signals through adenylate cyclase (AC) 6 isoform in the intestinal epithelial cells (2006), Biochim. Biophys. Acta, 1760, 1102-1108.
[Strait 2007] Strait, K.A.; Stricklett, P.K.; Kohan, D.E. Altered collecting duct adenylyl cyclase content in collecting duct endothelin-1 knockout mice (2007), BMC Nephrol., 8, 8.
[Linder 2006] Linder, J.U. Class III adenylyl cyclases: molecular mechanisms of catalysis and regulation (2006), Cell. Mol. Life Sci., 63, 1736-1751.
[Gros 2006] Gros, R.; Ding, Q.; Chorazyczewski, J.; Pickering, J.G.; Limbird, L.E.; Feldman, R.D. Adenylyl cyclase isoform-selective regulation of vascular smooth muscle proliferation and cytoskeletal reorganization (2006), Circ. Res., 99, 845-852.
[Xie 2006] Xie, F.; Garcia, M.A.; Carlson, A.E.; Schuh, S.M.; Babcock, D.F.; Jaiswal, B.S.; Gossen, J.A.; Esposito, G.; van Duin, M.; Conti, M. Soluble adenylyl cyclase (sAC) is indispensable for sperm function and fertilization (2006), Dev. Biol., 296, 353-362.
[Beazely 2006] Beazely, M.A.; Watts, V.J. Regulatory properties of adenylate cyclases type 5 and 6: A progress report (2006), Eur. J. Pharmacol., 535, 1-12.
[Nlend 2007] Nlend, M.C.; Schmid, A.; Sutto, Z.; Ransford, G.A.; Conner, G.E.; Fregien, N.; Salathe, M. Calcium-mediated, purinergic stimulation and polarized localization of calcium-sensitive adenylyl cyclase isoforms in human airway epithelia (2007), FEBS Lett., 581, 3241-3246.
[Perez Vidakovics 2006] Perez Vidakovics, M.L.; Lamberti, Y.; van der Pol, W.L.; Yantorno, O.; Rodriguez, M.E. Adenylate cyclase influences filamentous haemagglutinin-mediated attachment of Bordetella pertussis to epithelial alveolar cells (2006), FEMS Immunol. Med. Microbiol., 48, 140-147.
[Ortiz-Capisano 2007b] Ortiz-Capisano, M.C.; Ortiz, P.A.; Harding, P.; Garvin, J.L.; Beierwaltes, W.H. Adenylyl cyclase isoform v mediates renin release from juxtaglomerular cells (2007), Hypertension, 49, 618-624.
[Gao 2007] Gao, X.; Sadana, R.; Dessauer, C.W.; Patel, T.B. Conditional stimulation of type V and VI adenylyl cyclases by G protein betagamma subunits (2007), J. Biol. Chem., 282, 294-302.
[Willoughby 2006] Willoughby, D.; Cooper, D.M. Ca2+ stimulation of adenylyl cyclase generates dynamic oscillations in cyclic AMP (2006), J. Cell Sci., 119, 828-836.
[Bishop 2007] Bishop, G.A.; Berbari, N.F.; Lewis, J.; Mykytyn, K. Type III adenylyl cyclase localizes to primary cilia throughout the adult mouse brain (2007), J. Comp. Neurol., 505, 562-571.
[Rottlaender 2007] Rottlaender, D.; Matthes, J.; Vatner, S.F.; Seifert, R.; Herzig, S. Functional adenylyl cyclase inhibition in murine cardiomyocytes by 2(3)-O-(N-methylanthraniloyl)-guanosine 5-[gamma-thio]triphosphate (2007), J. Pharmacol. Exp. Ther., 321, 608-615.
[Nawoschik 2007] Nawoschik, S.P.; Olsen, M.; Smith, D.L.; Khawaja, X. Stable expression of adenylyl cyclase 2 leads to the functional rescue of human 5-HT6 receptor in a CHODUKX cell line (2007), J. Pharmacol. Toxicol. Methods, 55, 323-331.
[Mattick 2007] Mattick, P.; Parrington, J.; Odia, E.; Simpson, A.; Collins, T.; Terrar, D. Ca2+-stimulated adenylyl cyclase isoform AC1 is preferentially expressed in guinea-pig sino-atrial node cells and modulates the I(f) pacemaker current (2007), J. Physiol., 582, 1195-1203.
[Watts 2007] Watts, V.J. Adenylyl cyclase isoforms as novel therapeutic targets: an exciting example of excitotoxicity neuroprotection (2007), Mol. Interv., 7, 70-73.
[Lastro 2006] Lastro, M.; Collins, S.; Currie, W.B. Adenylyl cyclases in oocyte maturation: a characterization of AC isoforms in bovine cumulus cells (2006), Mol. Reprod. Dev., 73, 1202-1210.
[Antoni 2006] Antoni, F.A.; Wiegand, U.K.; Black, J.; Simpson, J. Cellular localisation of adenylyl cyclase: a post-genome perspective (2006), Neurochem. Res., 31, 287-295.
[Conti 2007] Conti, A.C.; Maas, J.W.; Muglia, L.M.; Dave, B.A.; Vogt, S.K.; Tran, T.T.; Rayhel, E.J.; Muglia, L.J. Distinct regional and subcellular localization of adenylyl cyclases type 1 and 8 in mouse brain (2007), Neuroscience, 146, 713-729.
[Willoughby 2007] Willoughby, D.; Cooper, D.M. Organization and Ca2+ regulation of adenylyl cyclases in cAMP microdomains (2007), Physiol. Rev., 87, 965-1010.
[Kim 2006] Kim, K.S.; Lee, K.W.; Lee, K.W.; Im, J.Y.; Yoo, J.Y.; Kim, S.W.; Lee, J.K.; Nestler, E.J.; Han, P.L. Adenylyl cyclase type 5 (AC5) is an essential mediator of morphine action (2006), Proc. Natl. Acad. Sci. USA, 103, 3908-3913.
[Cooper 2006] Cooper, D.M.; Crossthwaite, A.J. Higher-order organization and regulation of adenylyl cyclases (2006), Trends Pharmacol. Sci., 27, 426-431.
[Spangler 2008] Spangler, C.M.; Spangler, C.; Goettle, M.; Shen, Y.; Tang, W.J.; Seifert, R.; Schaeferling, M. A fluorimetric assay for real-time monitoring of adenylyl cyclase activity based on terbium norfloxacin (2008), Anal. Biochem., 381, 86-93.
[Zachariou 2008] Zachariou, V.; Liu, R.; LaPlant, Q.; Xiao, G.; Renthal, W.; Chan, G.C.; Storm, D.R.; Aghajanian, G.; Nestler, E.J. Distinct roles of adenylyl cyclases 1 and 8 in opiate dependence: behavioral, electrophysiological, and molecular studies (2008), Biol. Psychiatry, 63, 1013-1021.
[Ichikawa 2009] Ichikawa, S.; Koller, D.L.; Curry, L.R.; Lai, D.; Xuei, X.; Edenberg, H.J.; Hui, S.L.; Peacock, M.; Foroud, T.; Econs, M.J. Association of adenylate cyclase 10 (ADCY10) polymorphisms and bone mineral density in healthy adults (2009), Calcif. Tissue Int., 84, 97-102.
[Baragli 2008] Baragli, A.; Grieco, M.L.; Trieu, P.; Villeneuve, L.R.; Hebert, T.E. Heterodimers of adenylyl cyclases 2 and 5 show enhanced functional responses in the presence of Galpha s (2008), Cell. Signal., 20, 480-492.
[Thangavel 2009] Thangavel, M.; Liu, X.; Sun, S.Q.; Kaminsky, J.; Ostrom, R.S. The C1 and C2 domains target human type 6 adenylyl cyclase to lipid rafts and caveolae (2009), Cell. Signal., 21, 301-308.
[Vatner 2009] Vatner, S.F.; Yan, L.; Ishikawa, Y.; Vatner, D.E.; Sadoshima, J. Adenylyl cyclase type 5 disruption prolongs longevity and protects the heart against stress (2009), Circ. J., 73, 195-200.
[Ohnishi 2008] Ohnishi, H.; Miyake, M.; Kamitani, S.; Horiguchi, Y. The morphological changes in cultured cells caused by Bordetella pertussis adenylate cyclase toxin (2008), FEMS Microbiol. Lett., 279, 174-179.
[Paccani 2008] Paccani, S.R.; Dal Molin, F.; Benagiano, M.; Ladant, D.; DElios, M.M.; Montecucco, C.; Baldari, C.T. Suppression of T-lymphocyte activation and chemotaxis by the adenylate cyclase toxin of Bordetella pertussis (2008), Infect. Immun., 76, 2822-2832.
[Lai 2008] Lai, N.C.; Tang, T.; Gao, M.H.; Saito, M.; Takahashi, T.; Roth, D.M.; Hammond, H.K. Activation of cardiac adenylyl cyclase expression increases function of the failing ischemic heart in mice (2008), J. Am. Coll. Cardiol., 51, 1490-1497.
[Okumura 2008] Okumura, S.; Tsunematsu, T.; Bai, Y.; Jiao, Q.; Ono, S.; Suzuki, S.; Kurotani, R.; Sato, M.; Minamisawa, S.; Umemura, S.; Ishikawa, Y. Type 5 adenylyl cyclase plays a major role in stabilizing heart rate in response to microgravity induced by parabolic flight (2008), J. Appl. Physiol., 105, 173-179.
[Buboltz 2008] Buboltz, A.M.; Nicholson, T.L.; Parette, M.R.; Hester, S.E.; Parkhill, J.; Harvill, E.T. Replacement of adenylate cyclase toxin in a lineage of Bordetella bronchiseptica (2008), J. Bacteriol., 190, 5502-5511.
[Jiang 2008] Jiang, L.I.; Collins, J.; Davis, R.; Fraser, I.D.; Sternweis, P.C. Regulation of cAMP responses by the G12/13 pathway converges on adenylyl cyclase VII (2008), J. Biol. Chem., 283, 23429-23439.
[Gao 2008a] Gao, M.H.; Tang, T.; Guo, T.; Miyanohara, A.; Yajima, T.; Pestonjamasp, K.; Feramisco, J.R.; Hammond, H.K. Adenylyl cyclase type VI increases Akt activity and phospholamban phosphorylation in cardiac myocytes (2008), J. Biol. Chem., 283, 33527-33535.
[Sakihama 2008] Sakihama, T.; Masuda, K.; Sato, T.; Doi, T.; Kodama, T.; Hamakubo, T. Functional reconstitution of G-protein-coupled receptor-mediated adenylyl cyclase activation by a baculoviral co-display system (2008), J. Biotechnol., 135, 28-33.
[Tovey 2008] Tovey, S.C.; Dedos, S.G.; Taylor, E.J.; Church, J.E.; Taylor, C.W. Selective coupling of type 6 adenylyl cyclase with type 2 IP3 receptors mediates direct sensitization of IP3 receptors by cAMP (2008), J. Cell Biol., 183, 297-311.
[Kamanova 2008] Kamanova, J.; Kofronova, O.; Masin, J.; Genth, H.; Vojtova, J.; Linhartova, I.; Benada, O.; Just, I.; Sebo, P. Adenylate cyclase toxin subverts phagocyte function by RhoA inhibition and unproductive ruffling (2008), J. Immunol., 181, 5587-5597.
[Schlicker 2008] Schlicker, C.; Rauch, A.; Hess, K.C.; Kachholz, B.; Levin, L.R.; Buck, J.; Steegborn, C. Structure-based development of novel adenylyl cyclase inhibitors (2008), J. Med. Chem., 51, 4456-4464.
[Kim 2008] Kim, K.S.; Lee, K.W.; Baek, I.S.; Lim, C.M.; Krishnan, V.; Lee, J.K.; Nestler, E.J.; Han, P.L. Adenylyl cyclase-5 activity in the nucleus accumbens regulates anxiety-related behavior (2008), J. Neurochem., 107, 105-115.
[Jackson 2009] Jackson, C.R.; Chaurasia, S.S.; Zhou, H.; Haque, R.; Storm, D.R.; Michael Iuvone, P. Essential roles of dopamine D4 receptors and the type 1 adenylyl cyclase in photic control of cyclic AMP in photoreceptor cells (2009), J. Neurochem., 109, 148-157.
[Shan 2008] Shan, Q.; Chan, G.C.; Storm, D.R. Type 1 adenylyl cyclase is essential for maintenance of remote contextual fear memory (2008), J. Neurosci., 28, 12864-12867.
[Wang 2008] Wang, H.; Wu, L.J.; Zhang, F.; Zhuo, M. Roles of calcium-stimulated adenylyl cyclase and calmodulin-dependent protein kinase IV in the regulation of FMRP by group I metabotropic glutamate receptors (2008), J. Neurosci., 28, 4385-4397.
[Zhang 2008] Zhang, M.; Moon, C.; Chan, G.C.; Yang, L.; Zheng, F.; Conti, A.C.; Muglia, L.; Muglia, L.J.; Storm, D.R.; Wang, H. Ca-stimulated type 8 adenylyl cyclase is required for rapid acquisition of novel spatial information and for working/episodic-like memory (2008), J. Neurosci., 28, 4736-4744.
[Moulder 2008] Moulder, K.L.; Jiang, X.; Chang, C.; Taylor, A.A.; Benz, A.M.; Conti, A.C.; Muglia, L.J.; Mennerick, S. A specific role for Ca2+-dependent adenylyl cyclases in recovery from adaptive presynaptic silencing (2008), J. Neurosci., 28, 5159-5168.
[Iwasato 2008] Iwasato, T.; Inan, M.; Kanki, H.; Erzurumlu, R.S.; Itohara, S.; Crair, M.C. Cortical adenylyl cyclase 1 is required for thalamocortical synapse maturation and aspects of layer IV barrel development (2008), J. Neurosci., 28, 5931-5943.
[Davis-Taber 2008] Davis-Taber, R.; Baker, S.; Lehto, S.G.; Zhong, C.; Surowy, C.S.; Faltynek, C.R.; Scott, V.E.; Honore, P. Central pituitary adenylate cyclase 1 receptors modulate nociceptive behaviors in both inflammatory and neuropathic pain states (2008), J. Pain, 9, 449-456.
[Cheung 2009] Cheung, G.Y.; Kelly, S.M.; Jess, T.J.; Prior, S.; Price, N.C.; Parton, R.; Coote, J.G. Functional and structural studies on different forms of the adenylate cyclase toxin of Bordetella pertussis (2009), Microb. Pathog., 46, 36-42.
[Martin 2009] Martin, A.C.; Willoughby, D.; Ciruela, A.; Ayling, L.J.; Pagano, M.; Wachten, S.; Tengholm, A.; Cooper, D.M. Capacitative Ca2+ entry via Orai1 and STIM1 regulates adenylyl cyclase type 8 (2009), Mol. Pharmacol., 75, 830-842.
[von Hayn 2010] von Hayn, K.; Werthmann, R.C.; Nikolaev, V.O.; Hommers, L.G.; Lohse, M.J.; Buenemann, M. Gq-mediated Ca2+ signals inhibit adenylyl cyclases 5/6 in vascular smooth muscle cells (2010), Am. J. Physiol. Cell Physiol., 298, C324-C332.
[Strait 2010] Strait, K.A.; Stricklett, P.K.; Chapman, M.; Kohan, D.E. Characterization of vasopressin-responsive collecting duct adenylyl cyclases in the mouse (2010), Am. J. Physiol. Renal Physiol., 298, F859-F867.
[Mou 2009] Mou, T.C.; Masada, N.; Cooper, D.M.; Sprang, S.R. Structural basis for inhibition of mammalian adenylyl cyclase by calcium (2009), Biochemistry, 48, 3387-3397.
[Bennun 2010] Bennun, A. Characterization of the norepinephrine-activation of adenylate cyclase suggests a role in memory affirmation pathways Overexposure to epinephrine inactivates adenylate cyclase, a causal pathway for stress-pathologies (2010), BioSystems, 100, 87-93.
[Mann 2009] Mann, L.; Heldman, E.; Bersudsky, Y.; Vatner, S.F.; Ishikawa, Y.; Almog, O.; Belmaker, R.H.; Agam, G. Inhibition of specific adenylyl cyclase isoforms by lithium and carbamazepine, but not valproate, may be related to their antidepressant effect (2009), Bipolar. Disord., 11, 885-896.
[Oener 2010] Oener, S.S.; Kaya, A.I.; Onaran, H.O.; Oezcan, G.; Ugur, O. beta2-Adrenoceptor, Gs and adenylate cyclase coupling in purified detergent-resistant, low density membrane fractions (2010), Eur. J. Pharmacol., 630, 42-52.
[Guo 2009] Guo, Y.L.; Mayer, H.; Vollmer, W.; Dittrich, D.; Sander, P.; Schultz, A.; Schultz, J.E. Polyphosphates from Mycobacterium bovis--potent inhibitors of class III adenylate cyclases (2009), FEBS J., 276, 1094-1103.
[Macdougall 2009] Macdougall, D.A.; Wachten, S.; Ciruela, A.; Sinz, A.; Cooper, D.M. Separate elements within a single IQ-like motif in adenylyl cyclase type 8 impart Ca2+/calmodulin binding and autoinhibition (2009), J. Biol. Chem., 284, 15573-15588.
[Sotomayor Perez 2010] Sotomayor Perez, A.C.; Karst, J.C.; Davi, M.; Guijarro, J.I.; Ladant, D.; Chenal, A. Characterization of the regions involved in the calcium-induced folding of the intrinsically disordered RTX motifs from the Bordetella pertussis adenylate cyclase toxin (2010), J. Mol. Biol., 397, 534-549.
[Goettle 2009] Goettle, M.; Geduhn, J.; Koenig, B.; Gille, A.; Hoecherl, K.; Seifert, R. Characterization of mouse heart adenylyl cyclase (2009), J. Pharmacol. Exp. Ther., 329, 1156-1165.
[Suryanarayana 2009] Suryanarayana, S.; Goettle, M.; Huebner, M.; Gille, A.; Mou, T.C.; Sprang, S.R.; Richter, M.; Seifert, R. Differential inhibition of various adenylyl cyclase isoforms and soluble guanylyl cyclase by 2,3-O-(2,4,6-trinitrophenyl)-substituted nucleoside 5-triphosphates (2009), J. Pharmacol. Exp. Ther., 330, 687-695.
[Werthmann 2009] Werthmann, R.C.; von Hayn, K.; Nikolaev, V.O.; Lohse, M.J.; Buenemann, M. Real-time monitoring of cAMP levels in living endothelial cells: thrombin transiently inhibits adenylyl cyclase 6 (2009), J. Physiol., 587, 4091-4104.
[Tupal 2010] Tupal, S.; Faingold, C. Inhibition of adenylyl cyclase in amygdala blocks the effect of audiogenic seizure kindling in genetically epilepsy-prone rats (2010), Neuropharmacology, 59, 107-111.
[Hasanuzzaman 2010] Hasanuzzaman, M.; Yoshimura, M. Effects of straight chain alcohols on specific isoforms of adenylyl cyclase (2010), Alcohol. Clin. Exp. Res., 34, 743-749.
[Blount 2010] Blount, M. A timely characterization of vasopressin-sensitive adenylyl cyclase isoforms in the mouse inner medullary collecting duct (2010), Am. J. Physiol., 298, F857-F858.
[Sugano 2011] Sugano, Y.; Lai, N.C.; Gao, M.H.; Firth, A.L.; Yuan, J.X.; Lew, W.Y.; Hammond, H.K. Activated expression of cardiac adenylyl cyclase 6 reduces dilation and dysfunction of the pressure-overloaded heart (2011), Biochem. Biophys. Res. Commun., 405, 349-355.
[Fuss 2010] Fuss, N.; Mujagic, S.; Erber, J.; Wachten, S.; Baumann, A. Biochemical properties of heterologously expressed and native adenylyl cyclases from the honeybee brain (Apis mellifera L.) (2010), Insect Biochem. Mol. Biol., 40, 573-580.
[Gallagher 2011] Gallagher, D.T.; Kim, S.K.; Robinson, H.; Reddy, P.T. Active-site structure of class IV adenylyl cyclase and transphyletic mechanism (2011), J. Mol. Biol., 405, 787-803.
[Geduhn 2011] Geduhn, J.; Dove, S.; Shen, Y.; Tang, W.J.; Koenig, B.; Seifert, R. Bis-halogen-anthraniloyl-substituted nucleoside 5-triphosphates as potent and selective inhibitors of Bordetella pertussis adenylyl cyclase toxin (2011), J. Pharmacol. Exp. Ther., 336, 104-115.
[Gao 2011] Gao, M.H.; Tang, T.; Lai, N.C.; Miyanohara, A.; Guo, T.; Tang, R.; Firth, A.L.; Yuan, J.X.; Hammond, H.K. Beneficial effects of adenylyl cyclase type 6 (AC6) expression persist using a catalytically inactive AC6 mutant (2011), Mol. Pharmacol., 79, 381-388.
[Erdorf 2011] Erdorf, M.; Seifert, R. Pharmacological characterization of adenylyl cyclase isoforms in rabbit kidney membranes (2011), Naunyn Schmiedebergs Arch. Pharmacol., 383, 357-372.
[Pinto 2011] Pinto, C.; Lushington, G.H.; Richter, M.; Gille, A.; Geduhn, J.; Koenig, B.; Mou, T.C.; Sprang, S.R.; Seifert, R. Structure-activity relationships for the interactions of 2'- and 3'-(O)-(N-methyl)anthraniloyl-substituted purine and pyrimidine nucleotides with mammalian adenylyl cyclases (2011), Biochem. Pharmacol., 82, 358-370.
[Balfanz 2012] Balfanz, S.; Ehling, P.; Wachten, S.; Jordan, N.; Erber, J.; Mujagic, S.; Baumann, A. Functional characterization of transmembrane adenylyl cyclases from the honeybee brain (2012), Insect Biochem. Mol. Biol., 42, 435-445.
[Selwa 2014] Selwa, E.; Davi, M.; Chenal, A.; Sotomayor-Perez, A.C.; Ladant, D.; Malliavin, T.E. Allosteric activation of Bordetella pertussis adenylyl cyclase by calmodulin: molecular dynamics and mutagenesis studies (2014), J. Biol. Chem., 289, 21131-21141.
[Salazar 2012] Salazar, E.; Bank, E.M.; Ramsey, N.; Hess, K.C.; Deitsch, K.W.; Levin, L.R.; Buck, J. Characterization of Plasmodium falciparum adenylyl cyclase-beta and its role in erythrocytic stage parasites (2012), PLoS ONE, 7, e39769.
[Barott 2013] Barott, K.L.; Helman, Y.; Haramaty, L.; Barron, M.E.; Hess, K.C.; Buck, J.; Levin, L.R.; Tresguerres, M. High adenylyl cyclase activity and in vivo cAMP fluctuations in corals suggest central physiological role (2013), Sci. Rep., 3, 1379.
[Zhao 2015] Zhao, Z.; Babu, G.; Wen, H.; Fefelova, N.; Gordan, R.; Sui, X.; Yan, L.; Vatner, D.; Vatner, S.; Xie, L. Overexpression of adenylyl cyclase type 5 (AC5) confers a proarrhythmic substrate to the heart (2015), Am. J. Physiol., 308, H240-H249 .
[Luebker 2015] Luebker, C.; Urbauer, R.; Moskovitz, J.; Dove, S.; Weisemann, J.; Fedorova, M.; Urbauer, J.; Seifert, R. Membranous adenylyl cyclase 1 activation is regulated by oxidation of N- and C-terminal methionine residues in calmodulin (2015), Biochem. Pharmacol., 93, 196-209 .
[Kleinboelting 2016] Kleinboelting, S.; Ramos-Espiritu, L.; Buck, H.; Colis, L.; van den Heuvel, J.; Glickman, J.F.; Levin, L.R.; Buck, J.; Steegborn, C. Bithionol potently inhibits human soluble adenylyl cyclase through binding to the allosteric activator site (2016), J. Biol. Chem., 291, 9776-9784 .
[Scheib 2018] Scheib, U.; Broser, M.; Constantin, O.M.; Yang, S.; Gao, S.; Mukherjee, S.; Stehfest, K.; Nagel, G.; Gee, C.E.; Hegemann, P5 Rhodopsin-cyclases for photocontrol of cGMP/cAMP and 2.3 A structure of the adenylyl cyclase domain (2018), Nat. Commun., 9, 2046 .